Relations of Homo sapiens SDHC in INOH, through Pathway Commons
The pairs below are inferred automatically from reactions and complexes. Any citations are for those, not for the pair itself. Where INOH names a whole class, such as kinases, every member is listed, tested or not.

SDHC is in a complex with SDHA [PMID 11803021, 14681455, 30030361]; SDHB [PMID 11803021, 14681455, 30030361]; SDHD [PMID 11803021, 14681455, 30030361].